N(6)-glutaryl-L-lysyl-[protein] (cpd42202) in ModelSEED biochemistry

Formed in:
- Glutaryl-CoA + L-lysyl-[protein] <=> CoA + H+ + N(6)-glutaryl-L-lysyl-[protein] (rxn49180)
Consumed in:
- H2O + NAD + N(6)-glutaryl-L-lysyl-[protein] <=> Nicotinamide + 2''-O-glutaryl-ADP-D-ribose + L-lysyl-[protein] (rxn52487)